EC 1.3.1.45: 2'-hydroxyisoflavone reductase (BRENDA)
Synonyms: CaIRL, GbIRL1, GmIFR, IFR, IRL, isoflavone reductase, isoflavone reductase-like protein, LOC100786578, More, NADPH:2'-hydroxyisoflavone oxidoreductase, Ole e 12, OsIRL, PvIFR1, reductase, 2',7-dihydroxy-4',5'-methylenedioxyisoflavone, reductase, 2'-hydroxyisoflavone
KEGG pathways: Biosynthesis of secondary metabolites; Isoflavonoid biosynthesis
MetaCyc pathways: (-)-maackiain biosynthesis; (-)-medicarpin biosynthesis

Tiemann, K.; Hinderer, W.; Barz, W. Isolation of NADPH:isoflavone oxidoreductase, a new enzyme of pterocarpan phtoalexin biosynthesi in cell suspension cultures of Cicer arietinum (1987), FEBS Lett., 213, 324-328.
Organisms: Cicer arietinum
Protein: chickpea
Natural substrates and products: 2'-hydroxyformononetin + NADPH -> vestitone + NADP+ (involved in medicarpin and maackiain biosynthesis)
Substrates and products: 2',7-dihydroxy-3',4'-methylenedioxyisoflavone + NADPH -> 2',7-hydroxy-dihydro-3',4'-methylenedioxyisoflavone + NADP+; 2'-hydroxyformononetin + NADPH -> (3R)-vestitone + NADP+ (no reaction with isoflavones lacking 2'-hydroxy-group)
Cofactors: NADH (25-40% of activity with NADPH); NADPH
KM: 0.013 mM for 2'-hydroxyformononetin; 0.035 mM for NADPH
Specific activity: 0.012 µmol/min/mg
Localisation: soluble
Source tissue: cell suspension culture
pH optimum: 8.5
Temperature optimum: 35-40 °C
Storage: -20°C, 20 mM potassium phosphate buffer, pH 7.5, 1 mM dithioerythritol, 5% glycerol
Oxidation stability: complete inactivation without dithioerythritol in 6 h at 4°C
Purification: partial

Schlieper, D.; Tiemann, K.; Barz, W. Stereospecificity of hydrogen transfer by fungal and plant NADPH:isoflavone oxidoreductases (1990), Phytochemistry, 29, 1519-1524.
Organisms: Cicer arietinum
Substrates and products: 2',7-dihydroxy-3',4'-methylenedioxyisoflavone + NADPH trivial name 2'-hydroxypseudobaptigenin, incorporation of pro-R hydrogen from NADPH, i.e. A-specific; products: 2',7-hydroxy-dihydro-3',4'-methylenedioxyisoflavone + NADP+; 2'-hydroxyformononetin + NADPH enzyme catalyzes the transfer of H from NADPH to the pro-S position at C-2, yielding 3R-vestitone; products: (3R)-vestitone + NADP+ only the 3R-isomer is produced
Organism: chickpea

Preisig, C.L.; Bell, J.N.; Sun, Y.; Hrazdina, G.; Matthews, D.E.; VanEtten, H.D. Biosynthesis of the phytoalexin pisatin. Isoflavone reduction and further metabolism of the product sophorol by extracts of Pisum sativum (1990), Plant Physiol., 94, 1444-1448.
Organisms: Pisum sativum
Substrates and products: 2',7-dihydroxy-4',5'-methylenedioxyisoflavone + NADPH -> (3R)2',7-dihydroxy-dihydro-4',5'-methylenedioxyisoflavone + NADP+ (product: trivial name (-)sophorol)
Source tissue: seedling
Storage: -20°C

Paiva, N.L.; Sun, Y.; Dixon, R.A.; VanEtten, H.D.; Hrazdina, G. Molecular cloning of isoflavone reductase from pea (Pisum sativum L.): evidence for a 3R-isoflavanone intermediate in (+)-pisatin biosynthesis (1994), Arch. Biochem. Biophys., 312, 501-510.
Organisms: Pisum sativum
Substrates and products: 2',7-dihydroxy-4',5'-methylenedioxyisoflavone + NADPH -> (3R)2',7-dihydroxy-dihydro-4',5'-methylenedioxyisoflavone + NADP+ (product: only the 3R-isomer is produced)
Cloning: expression in Escherichia coli

Cooper, J.D.; Qiu, F.; Paiva, N.L. Biotransformation of an exogenously supplied isoflavonoid by transgenic tobacco cells expressing alfalfa isoflavone reductase (2002), Plant Cell Rep., 20, 876-884.
Organisms: Medicago sativa
Protein: alfalfa
Substrates and products: 2'-hydroxyformononetin + NADPH -> (3R)-vestitone + NADP+ (product: only the 3R-isomer is produced)
Cloning: expression in Nicotiana tabacum

Saunders, J.; O'Neill, N. The characterization of defense responses to fungal infection in alfalfa (2004), BioControl, 49, 715-728.
Organisms: Medicago sativa
Natural substrates and products: 2'-hydroxyformononetin + NADPH -> vestitone + NADP+ (key enzyme in the inducible pterocarpan specific biosynthesis of fungitoxic phytoalexins, e.g. medicarpin, sativan and coumestrol)
Substrates and products: 2'-hydroxyformononetin + NADPH -> vestitone + NADP+
Cofactors: NADPH
Activators (+): enzyme expression is induced in seedlings infected with the fungus Colletrichum trifolii, plant protection mechanism and phytoalexin synthesis in vivo, overview
Source tissue: seedling
Names used: IFR; isoflavone reductase

Lopez-Meyer, M.; Paiva, N.L. Immunolocalization of vestitone reductase and isoflavone reductase, two enzymes involved in the biosynthesis of the phytoalexin medicarpin (2002), Physiol. Mol. Plant Pathol., 61, 15-30.
Organisms: Medicago sativa
Protein: cv. Apollo
Natural substrates and products: 2'-hydroxyformononetin + NADPH -> vestitone + NADP+ (enzyme is involved in the biosynthesis of the phytoalexin medicarpin, constitutively in roots and nodules and inducible in leaves, overview)
Substrates and products: 2'-hydroxyformononetin + NADPH -> vestitone + NADP+
Cofactors: NADPH
Activators (+): enzyme expression is induced upon fungal infection in leaves and elicitation in cell culture
Localisation: cytosol
Source tissue: cell culture (constitutive expression); leaf (enzyme expression is induced upon fungal infection); tissue and subcellular distribution in wild-type alfalfa plants and transgenic tobacco plants, overview; root (constitutive expression); root nodule (constitutive expression); seedling
Cloning: expression in transgenic Nicotiana tabacum plants under control of the CaMV35S promotor
Purification: partially, subcellular fractions of cultured cells
Names used: IFR; isoflavone reductase

Wang, X.; He, X.; Lin, J.; Shao, H.; Chang, Z.; Dixon, R.A. Crystal structure of isoflavone reductase from alfalfa (Medicago sativa L.) (2006), J. Mol. Biol., 358, 1341-1352.
Organisms: Medicago sativa
Substrates and products: 2'-hydroxyformononetin + NADPH -> vestitone + NADP+
Cofactors: NADPH
KM: 0.0142 mM for 2'-hydroxyformononetin (wild-type); 0.0157 mM for 2'-hydroxyformononetin (mutant Y272A); 0.0158 mM for 2'-hydroxyformononetin (mutant R97G); 0.0162 mM for 2'-hydroxyformononetin (mutant DELTA39-47 IFR); 0.0166 mM for 2'-hydroxyformononetin (mutant Y169A); 0.018 mM for 2'-hydroxyformononetin (mutant D285G); 0.0182 mM for 2'-hydroxyformononetin (mutant H164A)
kcat: 0.00383 s-1 for 2'-hydroxyformononetin (mutant Y272A); 0.004167 s-1 for 2'-hydroxyformononetin (mutant D285G); 0.0067 s-1 for 2'-hydroxyformononetin (mutant Y169A); 0.0097 s-1 for 2'-hydroxyformononetin (mutant R97G); 0.00983 s-1 for 2'-hydroxyformononetin (mutant H164A); 0.063 s-1 for 2'-hydroxyformononetin (mutant DELTA39-47 IFR); 0.215 s-1 for 2'-hydroxyformononetin (wild-type)
Variants: D285G (decreased turnover rate); DELTA39-47 (nine of the amino acid residues around position 40 deleted in the current construct D39-47 IFR to facilitate crystallization, affects enzyme activity only slightly); G14F (no detectable activity); H164A (decreased turnover rate); K144A (complete loss of enzyme activity); R97G (decreased turnover rate); Y169A (decreased turnover rate); Y272A (decreased turnover rate)
Subunits: monomer (gel filtration)
Crystal structure: at 1.6 A resolution by hanging-drop vapor-diffusion method
Cloning: into Escherichia coli expression vector pET28a
Purification: Ni2+-NTA affinity chromatography and gel filtration
Names used: IFR; isoflavone reductase

Kim, S.G.; Kim, S.T.; Wang, Y.; Kim, S.K.; Lee, C.H.; Kim, K.K.; Kim, J.K.; Lee, S.Y.; Kang, K.Y. Overexpression of rice isoflavone reductase-like gene (OsIRL) confers tolerance to reactive oxygen species (2009), Physiol. Plant., 138, 1-9.
Organisms: Oryza sativa
Protein: Q8VYH7 (Q8VYH7: L. cv. Jinheung)
Natural substrates and products: 2'-hydroxyformononetin + NADPH + H+; comment, then products: key enzyme in isoflavonoid phytoalexin biosynthesis vestitone + NADP+; additional information; comment, then products: involvement of OsIRL in homeostasis of reactive oxygen species, products of OsIRL are positive regulators to suppress cell death under oxidative stress (not stated)
Substrates and products: 2'-hydroxyformononetin + NADPH + H+ key enzyme in isoflavonoid phytoalexin biosynthesis; products: vestitone + NADP+; involvement of OsIRL in homeostasis of reactive oxygen species, products of OsIRL are positive regulators to suppress cell death under oxidative stress; products: (not stated)
Cofactors: NADPH
Function: malfunction transgenic rice lines overexpressing the OsIRL gene under an abscisic acid inducible promoter are tolerant against methyl viologen (MV) and glucose/glucose oxidase-induced stress in rice leave and suspension-cultured cells
Expression: After embedding of seeds in agar containing 2',7',-dichlorofluorescin, the H2O2 is highly stimulated in the elongation region compared with the root apex. The OsIRL mRNA expression level in 3-day-old roots is weakly expressed in the apex region, it shows an increment accompanying the increase in H2O2 concentration, results indicate that the expression level and localization of OsIRL is associated with H2O2 accumulation. (down-regulated); OsIRL gene and protein are downregulated in young seedling roots treated with diphenyleneiodonium, known quencher of reactive oxygen species, but to a lesser extent when compared with glutathione treatment in roots (down-regulated); OsIRL gene and protein are downregulated in young seedling roots treated with reduced glutathione, a known quencher of reactive oxygen species, in roots of 3 day-old young seedlings grown on glutathione, reactive oxygen species levels are significantly decreased by approximately 50% in the presence of 1 mM glutathione compared with untreated controls (down-regulated); OsIRL gene and protein are shown to be downregulated in young seedling roots treated with reduced glutathione and diphenyleneiodonium (down-regulated); the expression of OsIRL is slightly increased after treatment 0.02 mM abscisic acid in wild-type calli, suggesting a possible reason for glucose/glucose oxidase stress resistance (up-regulated); the OsIRL transcript level in rice suspension-cultured cells is induced by FeCl3 within 4 h after treatment, but down-regulated when co-treated with glutathione (up-regulated); the OsIRL transcript level in rice suspension-cultured cells is induced by glucose/glucose oxidase within 4 h after treatment, but down-regulated when co-treated with glutathione (up-regulated); the OsIRL transcript level in rice suspension-cultured cells is induced by methyl viologen within 4 h after treatment, but down-regulated when co-treated with glutathione (up-regulated); the OsIRL transcript level in rice suspension-cultured cells is induced by the oxidant H2O2, but down-regulated when co-treated with glutathione (up-regulated); OsIRL transcript level in rice suspension-cultured cells is found to be by hydrogen peroxide, ferric chloride, methyl viologen and glucose/glucose oxidase (up-regulated)
Source tissue: callus; cell suspension culture; root; seedling
Cloning: generating of transgenic rice lines overexpressing the OsIRL gene under an abscisic acid inducible promoter, the OsIRL transgenic rice line activated by abscisic acid treatment is tolerant against methyl viologen and glucose/glucose oxidase-induced stress in rice leaves and suspension-cultured cells, cloning of recombinant enzyme as six-His tagged OsIRL protein for antibody production
Purification: as six-His tagged OsIRL protein, the generated recombinant OsIRL protein is used for antibody preparation
Names used: IFR; isoflavone reductase; OsIRL

Brandalise, M.; Severino, F.E.; Maluf, M.P.; Maia, I.G. The promoter of a gene encoding an isoflavone reductase-like protein in coffee (Coffea arabica) drives a stress-responsive expression in leaves (2009), Plant Cell Rep., 28, 1699-1708.
Organisms: Coffea arabica
Protein: IRL (C7BFZ4) (variant Mundo Novo (IAC 388-17-1))
Natural substrates and products: 2'-hydroxyformononetin + NADPH + H+ -> vestitone + NADP+ (CaIRL protein is a new member of the PIP family of NADPH-dependent reductases, enzymes are involved in the biosynthesis of plant defense metabolites such as lignans and isoflavonoids)
Cofactors: NADPH
Specific activity: a 5'-deletion to -404 completely abolishes promoter activation by abiotic stimulus in transgenic plants
Expression: up-regulated (the full-length version of the CaIRL promoter directs a reporter gene expression that is stimulated by mechanical injury as the expression from the native CaIRL gene); up-regulated (the promoter of a gene encoding an isoflavone reductase-like protein in coffee drives a stress-responsive expression in leaves); up-regulated (transcript level is markedly increased in response to fungal infection and mechanical injury, a rapid and marked increase in CaIRL expression is also observed following mechanical injury of the leaves (75fold after 4 h treatment), this induction is followed by a progressive decrease in transcript accumulation at 8 and 12 h post injury, the activation of CaIRL expression by mechanical injury is faster than that observed in response to fungal inoculation)
Source tissue: leaf (specific); no expression in root, stem and flower
Molecular weight: 34000 Da (predicted from nucleotide sequence encoding 314 amino acids)
Cloning: gene constructs lacking the promoter of CaIRL are introduced into Agrobacterium tumefaciens strain LBA4404 and used to transform tobacco leaf discs
Names used: CaIRL; IFR; isoflavone reductase; isoflavone reductase-like protein

Zhu, Q.L.; Guo, T.Y.; Sui, S.Z.; Liu, G.D.; Lei, X.H.; Luo, L.L.; Li, M.Y. Molecular cloning and characterization of a novel isoflavone reductase-like gene (FcIRL) from high flavonoids-producing callus of Fagopyrum cymosum (2009), Yao Xue Xue Bao, 44, 809-819.
Organisms: Fagopyrum cymosum
Protein: IFR (A7Y232)
Cofactors: NADPH (the enzyme sequence contains a NADPH-binding motif, G10GTG13YIG16, in the N-terminal region)
Inhibitors (-): the enzyme sequence contains a conserved NmrA, nitrogen metabolite repression regulator, domain, V6-N244
Function: metabolism (FcIRL belongs to the class of pinoresinol-lariciresinol reductase, PRL, functioning in the biosynthesis of 8,8'-linked lignans, with function in catalyzing reduction of pinoresinol and lariciresinol into secoisolariciresinol, and medicinal secondary metabolism and resistance in Fagopyrum cymosum)
Source tissue: callus
Post-translational modification: glycoprotein (the enzyme sequence contains one conserved glycosylation site at N214); the enzyme sequence contains an N-terminal acetylation site M1-K5; phosphoprotein (the enzyme sequence contains multi-phosphorylation sites)
Cloning: cloning of full-length FcIRL, DNA and amino acid sequence determination and analysis, sequence comparison and phylogenetic analysis, overview
Names used: IRL; isoflavone reductase; FcIRL belongs to the class of pinoresinol-lariciresinol reductase, PRL, functioning in the biosynthesis of 8,8'-linked lignans

Hua, C.; Linling, L.; Feng, X.; Yan, W.; Honghui, Y.; Conghua, W.; Shaobing, W.; Zhiqin, L.; Juan, H.; Yuping, W.; Shuiyuan, C.; Fuliang, C. Expression patterns of an isoflavone reductase-like gene and its possible roles in secondary metabolism in Ginkgo biloba (2013), Plant Cell Rep., 32, 637-650.
Organisms: Ginkgo biloba
Protein: IRL1 (M1T9X3)
Substrates and products: dehydrodiconiferyl alcohol + NADPH -> isodihydrodehydrodiconiferyl alcohol + NADP+; isodihydrodehydrodiconiferyl alcohol + NADPH -> tetrahydrodehydrodiconiferyl alcohol + NADP+
Cofactors: NADH; NADPH
Expression: up-regulated (increased expression of GbIRL1 is detected when the seedlings are treated with ultraviolet-B, 5-aminolevulinic acid, wounding and ethephon, abscisic acid, salicylic acid)
Localisation: cytoplasm (predicted from amino acid sequence)
Source tissue: root; seedling; stem
Molecular weight: 33280 Da (calculated from cDNA)
pH optimum: 6.5 (assay at)
Temperature optimum: 37 °C (assay at)
Cloning: recombinantly expressed in Escherichia coli
Purification: using Ni-NTA agarose affinity chromatography
Names used: GbIRL1

Castro, L.; Crespo, J.F.; Rodriguez, J.; Rodriguez, R.; Villalba, M. Immunoproteomic tools are used to identify masked allergens Ole e 12, an allergenic isoflavone reductase from olive (Olea europaea) pollen (2015), Biochim. Biophys. Acta, 1854, 1871-1880 .
Organisms: Olea europaea
Function: evolution (the allergen, named Ole e 12, is a polymorphic isoflavone reductase-like protein of 308 amino acids showing 80% and 74% identity with birch and pear allergens, Bet v 6 and Pyr c 5, respectively. Analysis of the presence of Ole e 12 homologues in different pollens from other species, overview); physiological function (the 37-kDa enzyme protein seems to be associated to the IgE-binding profile of a group of patients suffering allergy to peach and olive pollen. The allergen, named Ole e 12, is a polymorphic isoflavone reductase-like protein of 308 amino acids showing 80% and 74% identity with birch and pear allergens, Bet v 6 and Pyr c 5, respectively. Ole e 12 is a minor olive pollen allergen, which gains relevance in patients allergic to peach with olive pollinosis)
Subunits: x * 37000, SDS-PAGE, x * 34285, recombinant His-tagged enzyme, mass spectrometry
pI: 5.7 (sequence calculation)
Cloning: DNA and amino acid sequence dteremination and analysis, sequence comparisons and phylogenetic analysis, recombinant expression of His-tagged enzyme in Escherichia coli strain BL21(DE3) by dialysis, nickel affinity chromatography, and proteolytic digestion of fusion protein with Factor Xa protease
Purification: recombinant His-tagged enzyme from cell free extract of Escherichia coli strain BL21(DE3)
Names used: Ole e 12

Cheng, Q.; Li, N.; Dong, L.; Zhang, D.; Fan, S.; Jiang, L.; Wang, X.; Xu, P.; Zhang, S. Overexpression of soybean isoflavone reductase (GmIFR) enhances resistance to phytophthora sojae in soybean (2015), Front. Plant Sci., 6, 1024 .
Organisms: Glycine max
Protein: C6TER4 (cv. Suinong10)
Natural substrates and products: 2'-hydroxyformononetin + NADPH + H+ -> vestitone + NADP+ (GmIFR is an isoflavone reductase)
Substrates and products: 2'-hydroxyformononetin + NADPH + H+ -> vestitone + NADP+
Cofactors: NADP+
Function: evolution (isoflavone reductases (IFRs) are unique to the plant kingdom. The enzyme is a member of the soybean isoflavone reductase gene family GmIF); physiological function (isoflavonereductase (IFR)is an enzyme involved in the biosynthetic pathway of isoflavonoid phytoalexin in plants. The enzyme is considered to have a crucial role in plant response to various biotic and abiotic environmental stresses. Overexpression of soybean isoflavone reductase (GmIFR) enhances resistance to Phytophthora sojae in soybean. Enzyme GmIFR might play an important role as an antioxidant to reduce ROS in soybean)
Expression: up-regulated (the enzyme expression is significantly induced by infection with Phytophthora sojae, as well as by treatment with ethephon, abscisic acid, and salicylic acid)
Localisation: cytoplasm (subcellular localization analysis in transgenic protoplasts)
Source tissue: hypocotyl; seedling
Variants: enzyme overexpression in Glycine max transgenic plants results in highly reduced daidzein levels, while the relative content of glyceollins in transgenic plants is significantly higher than that of non-transgenic plants. The relative expression levels of reactive oxygen species (ROS) of transgenic soybean plants are significantly lower than those of non-transgenic plants after incubation with Phytophthora sojae. Overexpression of GmIFR in soybean seed affects isoflavone and glyceollins expression levels, as well as the transcriptional level of multiple genes involved in the phenylpropanal pathway
Subunits: x * 34920, sequence calculation, x * 34000, recombinant enzyme, SDS-PAGE; The predicted three-dimensional model prediction
pI: 6.33 (sequence calculation)
Cloning: DNA and amino acid sequence determination and analysis, sequence comparisons and phylogenetic tree, transient expression of GFP-tagged enzyme in Glycine max protoplasts' cytoplasm, recombinant overexpression of the enzyme under the control of a CaMV35S promoter via Agrobacterium tumefaciens strain LBA4404 and tri-parental mating in transgenic Glycine max plants, quantitative real-time PCR enzyme expression analysis, recombinant expression of Nterminally His6-tagged enzyme in Escherichia coli strain Transetta (DE3)
Names used: GmIFR; IFR; isoflavone reductase; LOC100786578 (locus name)

Qian, X.; Xu, S.; Zhao, C.; Meng, H.; Wen, G. cDNA cloning and expression analyses of the isoflavone reductase-like gene of Dendrobium officinale (2015), Pak. J. Bot., 47, 1265-1270 .
Organisms: Dendrobium catenatum
Protein: A0A068ERY8 (i.e. Dendrobium catenatum, cv. Hongxin 6)
Cofactors: NADPH (the enzyme contains a NAD(P)H-binding motif (GGTGYIG) in the N-terminal region)
Function: the enzyme contains a conserved nitrogen metabolite repression regulator (NmrA) domain and a phenylcoumaran benzylic ether reductase (PCBER) domain
Source tissue: bud; fruit; meristem; tissue expression levels of the enzyme, overview; root; stem leaf
Post-translational modification: glycoprotein (the enzyme sequence contains two conserved N-glycosylation sites)
Subunits: x * 34000, about, sequence calculation, x * 33000, recombinant enzyme, SDS-PAGE; enzyme domain structure, overview
Cloning: isoflavone reductase-like gene gene by reverse transcription, DNA and amino acid sequence determination and analysis, sequence comparison and phylogenetic analysis, recombinant expression in Escherichia coli strain BL21
Names used: isoflavone reductase; isoflavone reductase-like protein

Ripodas, C.; Via, V.D.; Aguilar, O.M.; Zanetti, M.E.; Blanco, F.A. Knock-down of a member of the isoflavone reductase gene family impairs plant growth and nodulation in Phaseolus vulgaris (2013), Plant Physiol. Biochem., 68, 81-89 .
Organisms: Phaseolus vulgaris
Function: evolution (the enzyme is a member of the isoflavone reductase gene family); malfunction (knockdown of PvIFR1 mediated by RNA interference (RNAi) in common bean composite plants results in a reduction of shoot and root length. Reduction of PvIFR1 mRNAs also affects growth of lateral roots after emergence, a stage in which auxins are required to establish a persistent meristem. Upon inoculation, the number of nodules formed by different strains of Rhizobium etli is significantly lower in IFR RNAi than in control roots. Transcript levels of two auxin-regulated genes are consistent with lower levels of auxin in PvIFR1 silenced roots. No differences in mRNA levels of PvIFR1 are observed between shoots of IFR and GUS RNAi composite plants, indicating that the shoot phenotype is not caused by systemic silencing of PvIFR1. Root phenotype, overview); metabolism (the enzyme participates in the last steps of the biosynthetic pathway of isoflavonoids)
Expression: up-regulated (enzyme expression and transcript levels of PvIFR1, detected preferentially in the susceptible zone of roots, are augmented upon nitrogen starvation and in response to Rhizobium etli inoculation at very early stages of the interaction)
Source tissue: root (transcripts of PvIFR1 are detected preferentially in the susceptible zone II of roots, quantitative expression anaysis, overview); root nodule
Variants: knockdown of PvIFR1 mediated by RNA interference (RNAi) in common bean composite plants results in a reduction of shoot and root length. Reduction of PvIFR1 mRNAs also affects growth of lateral roots after emergence, a stage in which auxins are required to establish a persistent meristem. IFR RNAi affects the number of nodules
Cloning: sequence comparisons and phylogenetic tree, quantitative real-time PCR enzyme expression analysis
Names used: isoflavone reductase; PvIFR1

Shokat, S.; Novak, O.; Siroka, J.; Singh, S.; Gill, K.S.; Roitsch, T.; Grosskinsky, D.K.; Liu, F. Elevated CO2 modulates the effect of heat stress responses in Triticum aestivum by differential expression of isoflavone reductase-like (IRL) gene (2021), J. Exp. Bot., 72, 7594-7609 .
Organisms: Triticum aestivum
Function: physiological function (enzyme gene expression is associated with wheat yield performance under heat stress at anthesis)
Expression: up-regulated (higher enzyme expression in the leaf is recorded under the combined effect of heat stress (40/22 C day/night temperature for 4 days) and elevated CO2 (800 ppm))
Source tissue: leaf; spike
Names used: IRL

Cox, L.D.; Munholland, S.; Mats, L.; Zhu, H.; Crosby, W.L.; Lukens, L.; Pauls, K.P.; Bozzo, G.G. The induction of the isoflavone biosynthesis pathway is associated with resistance to common bacterial blight in Phaseolus vulgaris L. (2021), Metabolites, 11, 433 .
Organisms: Phaseolus vulgaris
Natural substrates and products: 2'-hydroxyformononetin + NADPH + H+ -> vestitone + NADP+
Expression: up-regulated (the enzyme expression is upregulated in the common bacterial blight-resistant recombinant inbred line following Xanthomonas axonopodis treatment)
Source tissue: leaf
Names used: IFH; IFR; isoflavone 2'-hydroxylase; NADPH-dependent isoflavone reductase